Pathway figure: Proposed Model for the Intracellular Mechanism of CART Action in Bovine GCsFSH stimulates Erk1/2 and Akt activation whereas CART treatment accelerates the termination of FSH-induced Erk1/2 and Akt signaling
Paper: Cocaine- and Amphetamine-Regulated Transcript Accelerates Termination of Follicle-Stimulating Hormone-Induced Extracellularly Regulated Kinase 1/2 and Akt Activation by Regulating the Expression and Degradation of Specific Mitogen-Activated Protein Kinase Phosphatases in Bovine Granulosa Cells. Aritro Sen, et al. Mol Endocrinol.  December 1, 2008;22(12):2655-2676. PMC5419402, F15
Text mining of the figure suggests these Homo sapiens genes: CGA, MAP2K1, MAPK3, PIK3R6, FSHB, MAP2K2, PIK3CA, PIK3R5, MAPK1, PRKCD, PRKCE, PRKACA, FSHR, PRKACG, PRKCI, PRKCQ, PRKACB, PRKAR1B, PIK3R4, AKT1, PRKAR1A, CARTPT, DUSP5, PIK3CG, PIK3R3, PRKCG, PRKCH, PRKAR2A, PRKAR2B, PRKCZ, PIK3CB, PIK3CD, PRKCB, PRKD3, PRKCA, AKT2, AKT3

Caption: Proposed Model for the Intracellular Mechanism of CART Action in Bovine GCsFSH stimulates Erk1/2 and Akt activation whereas CART treatment accelerates the termination of FSH-induced Erk1/2 and Akt signaling. CART stimulation alone also induces Erk1/2 activation in bovine GCs via a Go/i-PKC-MEK-dependent pathway. Whether the CART-induced Go/i protein directly phosphorylates PKC, which in turn activates MEK and thus Erk1/2, or whether Erk1/2 is also activated in a PKC-independent manner is not clear. However, the CART-stimulated Erk1/2 activation is independent of PKA, PI3K, and RTK. Expression of DUSP5 is dependent on Erk1/2, thereby exhibiting a negative feedback loop in which activated Erk1/2 induces DUSP5 expression, which in turn terminates Erk1/2 activation. CART-induced DUSP5 expression is functionally required for CART-induced termination of Erk1/2 signaling and is mediated by Erk1/2- and transcription-dependent mechanisms. CART increases PP2A expression, which is also functionally required for CART-induced termination of Erk1/2 and Akt activation, and CART regulation of PP2A expression is mediated by transcription-dependent and -independent mechanisms. CART treatment also impairs the proteasomal degradation of both DUSP5 and PP2A, resulting in their accumulation. FSHR, FSH receptor.
